Enzyme: Transferred to 1.14.14.116
EC 1.14.13.174
Class: Oxidoreductases > Acting on paired donors, with incorporation or reduction of molecular oxygen > With NADH or NADPH as one donor, and incorporation of one atom of oxygen into the other donor

Reactions in KEGG:
* (1'S)-Averantin + [Reduced NADPH---hemoprotein reductase] + Oxygen <=> (1'S,5'S)-5'-Hydroxyaverantin + [Oxidized NADPH---hemoprotein reductase] + H2O (R10317)
* (1'S)-Averantin + [Reduced NADPH---hemoprotein reductase] + Oxygen <=> (1'S,5'R)-5'-Hydroxyaverantin + [Oxidized NADPH---hemoprotein reductase] + H2O (R10318)

Comment:
* Transferred entry: averantin hydroxylase. Now EC 1.14.14.116, averantin hydroxylase

History:
* EC 1.14.13.174 created 2013, deleted 2018
